Curated chemical-gene interactions, Comparative Toxicogenomics Database
Organism: Oncorhynchus mykiss

The compound results in decreased activity of protein:
- CYP19A1, CYP19A2 (PMID 17081805)

Compound: fenarimol (MeSH C033789)
